Receptor: KCNK2
Organism: Homo sapiens
Protein name: Potassium channel subfamily K member 2

Ligands in cell-cell communication lists:
Arachidonic acid: listed by MEBOCOST, MetaLinksDB; metabolite channel; metabolite activation
Chloroform: listed by MetaLinksDB; metabolite activation; score 914
Isoflurane: listed by MetaLinksDB; metabolite activation